PTH-PTH1R-Gs complex
Organism: Mammalia
Source: CORUM 5.0

Subunits:
1. GNAS
2. GNG2
3. Gnb1
4. PTH
5. PTH1R